Reaction: 2-furoyl-CoA:(acceptor) 5-oxidoreductase (hydroxylating)
KEGG reaction R02987

Equation:
2-Furoyl-CoA + Acceptor + H2O <=> S-(5-Hydroxy-2-furoyl)-CoA + Reduced acceptor

Compounds:
* H2O (C00001, H2O)
* Acceptor (C00028)
* Reduced acceptor (C00030)
* 2-Furoyl-CoA (C00845, C26H38N7O18P3S)
* S-(5-Hydroxy-2-furoyl)-CoA (C03724, C26H38N7O19P3S)

Substrate-product pairs:
* 2-Furoyl-CoA / S-(5-Hydroxy-2-furoyl)-CoA (RC01856)

Pathways:
* Furfural degradation (map00365)
* Metabolic pathways (map01100)
* Microbial metabolism in diverse environments (map01120)

Enzymes:
* 2-furoyl-CoA dehydrogenase (EC 1.3.99.8)

Orthologs:
* 2-furoyl-CoA dehydrogenase large subunit (hmfA, K16877)
* 2-furoyl-CoA dehydrogenase FAD binding subunit (hmfB, K16878)
* 2-furoyl-CoA dehydrogenase 2Fe-2S iron sulfur subunit (hmfC, K16879)

Comment:
* possibly intermediate

Cross-references:
* RHEA: 21483
